MNXR186506: reaction in the MetaNetX namespace

Reaction: Sophorosyloxy-FAs-O-6-Acet (MNXM1101101) + H2O (WATER) = Sophorosyloxy-Fatty-Acids (MNXM1101155) + acetate (MNXM26)
Not balanced or not checked.
Compounds:
- Sophorosyloxy-FAs-O-6-Acet (MNXM1101101; seedM:cpd36859)
- H2O (WATER; mnx:WATER), H2O, charge 0, SMILES [H]O[H]
- Sophorosyloxy-Fatty-Acids (MNXM1101155; seedM:cpd37144)
- acetate (MNXM26; chebi:30089), C2H3O2, charge -1, SMILES CC(=O)[O-]

The same reaction in each source database:
- ModelSEED rxn45790: H2O + Sophorosyloxy-FAs-O-6-Acet = Acetate + H+ + Sophorosyloxy-Fatty-Acids
